A lipid-related gene of Homo sapiens (LIPID MAPS Proteome Database).

EC Number: 2.4.1.79
Summary: This gene is a member of the beta-1,3-galactosyltransferase (beta3GalT) gene family. This family encodes type II membrane-bound glycoproteins with diverse enzymatic functions using different donor substrates (UDP-galactose and UDP-N-acetylglucosamine) and different acceptor sugars (N-acetylglucosamine, galactose, N-acetylgalactosamine). The beta3GalT genes are distantly related to the Drosophila Brainiac gene and have the protein coding sequence contained in a single exon. The beta3GalT proteins also contain conserved sequences not found in the beta4GalT or alpha3GalT proteins. The carbohydrate chains synthesized by these enzymes are designated as type 1, whereas beta4GalT enzymes synthesize type 2 carbohydrate chains. The ratio of type 1:type 2 chains changes during embryogenesis. By sequence similarity, the beta3GalT genes fall into at least two groups: beta3GalT4 and 4 other beta3GalT genes (beta3GalT1-3, beta3GalT5). The encoded protein of this gene does not use N-acetylglucosamine as an acceptor sugar at all. Multiple transcript variants that are alternatively spliced in the 5' UTR have been described; they all encode the same protein. [provided by RefSeq, Jul 2008]
Catalytic Activity: UDP-N-acetyl-alpha-D-galactosamine + alpha-D- galactosyl-(1->4)-beta-D-galactosyl-(1->4)-beta-D-glucosyl- (1<->1)-ceramide = UDP + N-acetyl-beta-D-galactosaminyl-(1->3)- alpha-D-galactosyl-(1->4)-beta-D-galactosyl-(1->4)-beta-D- glucosyl-(1<->1)-ceramide.
Cofactor: Name=Mg(2+); Xref=ChEBI
Function: Transfers N-acetylgalactosamine onto globotriaosylceramide.
Pathway: Protein modification; protein glycosylation.
Similarity: Belongs to the glycosyltransferase 31 family.
Subcellular Location: Golgi apparatus membrane; Single-pass type II membrane protein.
Tissue Specificity: Higher expression in heart and brain, and to a lesser extent in lung, placenta, kidney and testis. Lower expression in liver, spleen and stomach. No expression in skeletal muscle.
KEGG pathways: Glycosphingolipid biosynthesis - globo series; Metabolic pathways
GO function: galactosylgalactosylglucosylceramide beta-D-acetylgalactosaminyltransferase activity (IEA); UDP-galactose:beta-N-acetylglucosamine beta-1,3-galactosyltransferase activity (TAS)
GO process: oligosaccharide biosynthetic process (IEA); protein glycosylation (TAS)
GO component: Golgi apparatus (IEA); integral component of membrane (IEA)
Domains: Glycosyl transferase, family 31

Name of this entry: B3GALNT1, beta-1,3-N-acetylgalactosaminyltransferase 1 (globoside blood group) (Homo sapiens).